Carnitine metabolism in Escherichia coli (strain K12 / DH10B)

Class: Amine and polyamine metabolism

Member: Crotonobetainyl-CoA reductase, gene caiA (ECDH10B_0040), UniProt B1XBG4, EC 1.3.8.13
  4-(trimethylamino)butanoyl-CoA + oxidized [electron-transfer flavoprotein] + H(+) = crotonobetainyl-CoA + reduced [electron-transfer flavoprotein] [RHEA:51584]
  Cofactors: FAD
  Location: Cytoplasm
  Function: Catalyzes the reduction of crotonobetainyl-CoA to gamma-butyrobetainyl-CoA.
  Evidence for the pathway: by sequence model
Member: L-carnitine CoA-transferase, gene caiB (ECDH10B_0039), UniProt B1XBG3, EC 2.8.3.21
  crotonobetainyl-CoA + (R)-carnitine = crotonobetaine + (R)-carnitinyl-CoA [RHEA:28526]
  4-(trimethylamino)butanoyl-CoA + (R)-carnitine = (R)-carnitinyl-CoA + 4-(trimethylamino)butanoate [RHEA:28418]
  Location: Cytoplasm
  Evidence for the pathway: by sequence model
Member: Crotonobetaine/carnitine--CoA ligase, gene caiC (ECDH10B_0038), UniProt B1XBG2, EC 6.2.1.48
  4-(trimethylamino)butanoate + ATP + CoA = 4-(trimethylamino)butanoyl-CoA + AMP + diphosphate [RHEA:55960]
  crotonobetaine + ATP + CoA = crotonobetainyl-CoA + AMP + diphosphate [RHEA:30079]
  (R)-carnitine + ATP + CoA = (R)-carnitinyl-CoA + AMP + diphosphate [RHEA:28514]
  Evidence for the pathway: by sequence model
Member: Carnitine operon protein CaiE, gene caiE (ECDH10B_0036), UniProt B1XBG0
  Function: Overproduction of CaiE stimulates the activity of CaiB and CaiD.
  Evidence for the pathway: by sequence model
Member: L-carnitine/gamma-butyrobetaine antiporter, gene caiT (ECDH10B_0041), UniProt B1XBG5
  4-(trimethylamino)butanoate(in) + (R)-carnitine(out) = 4-(trimethylamino)butanoate(out) + (R)-carnitine(in) [RHEA:29427]
  Location: Cell inner membrane; Multi-pass membrane protein
  Function: Catalyzes the exchange of L-carnitine for gamma-butyrobetaine.
  Evidence for the pathway: by sequence model
Member: Protein FixA, gene fixA (ECDH10B_0042), UniProt B1XBG6
  Function: Required for anaerobic carnitine reduction. May bring reductant to CaiA.
  Evidence for the pathway: by sequence model
Member: Protein FixB, gene fixB (ECDH10B_0043), UniProt B1XBG7
  Function: Required for anaerobic carnitine reduction. May bring reductant to CaiA.
  Evidence for the pathway: by sequence model
